Ttf1 (MGI:MGI:105044)
Organism: Mus musculus
Type: Gene Ontology causal activity model

Annotated activities:
- Ttf1 has DNA binding [PMID 9049305]
- Ttf1 has chromatin binding [PMID 9049305]
- Ttf1 acts causally upstream of or within termination of RNA polymerase I transcription [PMID 7720715]
- Ttf1 acts causally upstream of or within transcription initiation at RNA polymerase I promoter [PMID 7720715]
- Ttf1 acts causally upstream of or within chromatin remodeling [PMID 9049305]
- Ttf1 has protein binding; input Baz2a [PMID 11532953]
Other statements:
- Ttf1 (located in nucleus) [PMID 7720715]